Compound: Pyricarbate
KEGG compound C12842
Also called: Pyridinol carbamate

## Properties
* Formula: C11H15N3O4
* Exact mass: 253.1063
* Mol weight: 253.2545

## Comment
* Same as: D01396

## Cross-references
* CAS: 1882-26-4
* PubChem: 583231
* ChEBI: 32075
* NIKKAJI: J3.684F
